EC 2.4.1.295: anthocyanin 3-O-sambubioside 5-O-glucosyltransferase

Class: Transferases (EC 2.-.-.-) > Glycosyltransferases (EC 2.4.-.-) > Hexosyltransferases (EC 2.4.1.-)
Reaction catalysed:
- an anthocyanidin 3-O-beta-D-sambubioside + UDP-alpha-D-glucose = an anthocyanidin 5-O-beta-D-glucoside 3-O-beta-D-sambubioside + UDP + H(+)
Rhea reactions: an anthocyanidin 3-O-beta-D-sambubioside + UDP-alpha-D-glucose = an anthocyanidin 5-O-beta-D-glucoside 3-O-beta-D-sambubioside + UDP + H(+) (RHEA:35415)
Comments:
- Isolated from the plant Matthiola incana (stock).
- No activity with anthocyanidin 3-O-glucosides.
